Organism: Homo sapiens

Receptors in cell-cell communication lists:
EFNB1 (Ephrin-B1): listed by Cellinker (via LIANA)
ERBB2 (Receptor tyrosine-protein kinase erbB-2): listed by Cellinker (via LIANA)

Ligand: SRC
Protein name: Proto-oncogene tyrosine-protein kinase Src